ZNF521 (Homo sapiens): relations recorded in Comparative Toxicogenomics Database
Pathway Commons computed the links between genes from records about chemicals. Many just mean that two genes share a chemical or a treatment in the cited papers.

ZNF521 has its expression controlled by NOG [PMID 27188386].
ZNF521 is affected by O-methyleugenol [PMID 32234424]; S-(1,2-dichlorovinyl)-L-cysteine [PMID 35811015]; aflatoxin B1 [PMID 22100608, 30157460, 32234424]; all-trans-retinoic acid [PMID 21934132, 23724009]; benzo[a]pyrene [PMID 22316170, 27901495, 32234424]; benzo[a]pyrene diol epoxide I [PMID 20382639]; bisphenol A [PMID 25047013, 29275510]; clothianidin [PMID 31626844]; cobalt dichloride [PMID 19320972]; dexamethasone [PMID 25047013]; dorsomorphin [PMID 27188386]; doxorubicin [PMID 29803840]; entinostat [PMID 26272509, 27188386]; ethanol [PMID 20621659]; gemcitabine [PMID 17039268]; lipopolysaccharide [PMID 35811015]; melphalan [PMID 22363485]; mercury dibromide [PMID 26272509, 27188386]; methylmercury chloride [PMID 28001369]; nickel atom [PMID 24768652, 25583101]; p-chloromercuribenzoic acid [PMID 26272509, 27188386]; panobinostat [PMID 26272509, 27188386]; pentanal [PMID 26079696]; phenylmercury acetate [PMID 26272509, 27188386]; progesterone [PMID 21795739].
ZNF521 is affected by sulforaphane [PMID 31838189]; testosterone [PMID 33359661]; trichostatin A [PMID 24935251, 26272509, 27188386]; valproic acid [PMID 23179753, 24383497, 24935251, 25192806, 25979313, 26272509 and 2 more].